# PDK/BCKDK protein kinase
Organism: Homo sapiens
Source: UniProt family, family

Members (5):
1. BCKDK, PDK1, PDK2, PDK3, PDK4